MIBiG BGC0000643: carotenoid

Organism: Brevundimonas vesicularis (NCBI taxon 41276)
Biosynthetic class: terpene
Locus: DQ309446.1
Annotation: completeness unknown, quality questionable.

Compounds
carotenoid: C46H90O6, 738.6737 Da; SMILES C[C@H](CCCCC(C)CCC[C@@H](C)CCCC(C)CCC=C(C)C)CCC[C@H](C)CCC[C@H](C)CCCC(C)(C)O[C@@H]1[C@@H]([C@H]([C@@H]([C@H](O1)CO)O)O)O; database ids pubchem:446841

Genes, in cluster order
crtG (ABC50107.1; 249 aa, - strand): 2,2'-beta-ionone ring hydroxylase
crtZ (ABC50108.1; 161 aa, + strand): beta-carotene hydroxylase
idi (ABC50109.1; 347 aa, - strand): isopentenyl pyrophosphate isomerase
crtE (ABC50110.1; 298 aa, + strand): geranylgeranyl pyrophosphate synthase. predicted role: biosynthetic, additional
ABC50111.1 (283 aa, + strand): unknown. predicted role: transport
ABC50112.1 (354 aa, + strand): unknown
crtB (ABC50113.1; 310 aa, - strand): phytoene synthase. predicted role: biosynthetic; domains phytoene_synt
crtI (ABC50114.1; 494 aa, - strand): phytoene desaturase. predicted role: biosynthetic, additional
crtY (ABC50115.1; 388 aa, - strand): lycopene cyclase. predicted role: biosynthetic; domains Lycopene_cycl
crtW (ABC50116.1; 241 aa, + strand): beta-carotene ketolase

References: PMID 16781830